MNXR172283: unspecific monooxygenase

Reaction: amodiaquine (MNXM41923) + O2 (MNXM735438) + NADPH (MNXM738702) = NADP(+) (MNXM5) + N-desethyl Amodiaquine (MNXM819708) + H2O (WATER)
Not balanced or not checked.
Compounds:
- amodiaquine (MNXM41923; chebi:2674), C20H22ClN3O, charge 0, SMILES CCN(CC)CC1=C(O)C=CC(NC2=CC=NC3=CC(Cl)=CC=C32)=C1
- O2 (MNXM735438; chebi:15379), O2, charge 0, SMILES O=O
- NADPH (MNXM738702; chebi:57783), C21H26N7O17P3, charge -4, SMILES NC(=O)C1=CN([C@@H]2O[C@H](COP(=O)([O-])OP(=O)([O-])OC[C@H]3O[C@@H](N4C=NC5=C4N=CN=C5N)[C@H](OP(=O)([O-])[O-])[C@@H]3O)[C@@H](O)[C@H]2O)C=CC1
- NADP(+) (MNXM5; chebi:58349), C21H25N7O17P3, charge -3, SMILES NC(=O)C1=CC=C[N+]([C@@H]2O[C@H](COP(=O)([O-])OP(=O)([O-])OC[C@H]3O[C@@H](N4C=NC5=C4N=CN=C5N)[C@H](OP(=O)([O-])[O-])[C@@H]3O)[C@@H](O)[C@H]2O)=C1
- N-desethyl Amodiaquine (MNXM819708; sabiorkM:30222), C16H14ClN3O, charge 0, SMILES NCC1=C(O)C=CC(NC2=C3C=CC(Cl)=CC3=NC=C2)=C1
- H2O (WATER; mnx:WATER), H2O, charge 0, SMILES [H]O[H]
EC numbers: 1.14.14.1 (unspecific monooxygenase)

The same reaction in each source database:
- SABIO-RK 14411: NADPH + O2 + Amodiaquine = H2O + NADP+ + N-desethyl Amodiaquine
